MNXR167722: reaction in the MetaNetX namespace

Reaction: a 1-acyl-sn-glycero-3-phosphocholine + a 1,3-diacyl-sn-glycerol = a 1,2-diacyl-sn-glycero-3-phosphocholine + a 1-acyl-sn-glycerol
Not balanced or not checked.
Compounds:
- a 1-acyl-sn-glycero-3-phosphocholine (MNXM1108002; chebi:58168), C9H19NO7P*, charge 0, SMILES [*]C(=O)OC[C@@H](O)COP(=O)([O-])OCC[N+](C)(C)C
- a 1,3-diacyl-sn-glycerol (MNXM145554; chebi:77272), C5H6O5*2, charge 0, SMILES [*]C(=O)OCC(O)COC([*])=O
- a 1,2-diacyl-sn-glycero-3-phosphocholine (MNXM1364390; chebi:57643), C10H18NO8P*2, charge 0, SMILES [*]C(=O)OC[C@H](COP(=O)([O-])OCC[N+](C)(C)C)OC([*])=O
- a 1-acyl-sn-glycerol (MNXM733606; chebi:64683), C4H7O4*, charge 0, SMILES [*]C(=O)OC[C@@H](O)CO

The same reaction in each source database:
- Rhea 39863: a 1-acyl-sn-glycerol + a 1,2-diacyl-sn-glycero-3-phosphocholine = a 1,3-diacyl-sn-glycerol + a 1-acyl-sn-glycero-3-phosphocholine
